Ortholog: Ruegeria phage endonuclease
KEGG ortholog K27365
